MTSS1: pathway-derived functional interactions
Reactome functional interaction network. Organism: Homo sapiens.

- MTSS1 is functionally linked, without direction, to [same complex, shared input] GLI1.